MTQ2 (SGD:S000002547)
Organism: Saccharomyces cerevisiae S288C
Type: Gene Ontology causal activity model

Annotated activities:
- MTQ2 has S-adenosylmethionine-dependent methyltransferase activity [direct assay: PMID 16321977]
- MTQ2 acts in regulation of translation [direct assay: PMID 16321977]
- MTQ2 has protein methyltransferase activity [direct assay: PMID 15509572]
Other statements:
- MTQ2 (contributes to protein methyltransferase activity) [direct assay: PMID 17008308]
- MTQ2 (located in cytoplasm) [high throughput direct assay: PMID 14562095]
- MTQ2 (located in nucleus) [high throughput direct assay: PMID 14562095]
- MTQ2 (part of eRF1 methyltransferase complex) [physical interaction: PMID 17008308]